Relations of Homo sapiens TREX1 in Comparative Toxicogenomics Database, through Pathway Commons
This database curates links between chemicals and genes. Its gene-to-gene pairs are inferred by rule, often only because both genes are linked to the same chemical, so the cited papers may not show a direct effect.

TREX1 has its expression controlled by FOS [PMID 23578789]; JUN [PMID 23578789]; NOG [PMID 27188386].
TREX1 is affected by 17beta-estradiol [PMID 31614463]; CGP 52608 [PMID 28238834]; FR900359 [PMID 37730182]; N(alpha)-methyl-L-tryptophan [PMID 31054353]; Selenium [PMID 19244175]; Vincristine [PMID 23649840]; Vitamin E [PMID 19244175]; amiodarone [PMID 19774075]; benzo[a]pyrene [PMID 20511593, 27694624]; benzo[a]pyrene diol epoxide I [PMID 19150397, 27694624]; biphenyl-4-amine [PMID 24857880]; bromoacetate [PMID 19753638]; calcitriol [PMID 21592394]; carmustine [PMID 23578789]; cisplatin [PMID 27392435]; cobalt dichloride [PMID 19320972]; copper(II) sulfate [PMID 19549813]; diazinon [PMID 22964155]; dorsomorphin [PMID 27188386]; fotemustine [PMID 23578789]; myristicin [PMID 24792648]; nimustine [PMID 23578789]; p-chloromercuribenzoic acid [PMID 26272509, 27188386]; selenomethionine [PMID 17222674]; testosterone [PMID 21592394].
TREX1 is affected by topotecan [PMID 23578789]; valproic acid [PMID 17963808, 25979313, 29154799]; vanadyl sulfate [PMID 16330358].
TREX1 is in a complex with JUN; RORA.